Virtual Cell model, repository virtualcell/vcdb: Brown et al 2011 Purkinje 3D Spine - Spinocerebellar Ataxia study (part 1 of 2)

cloned from 'Brown et al 2010 3D spine' owned by user Sensation
Clusters at PSD: 2x, 4x, 10x global concentration


Distribution within PSD:-

Reasoning 1. Molecules (receptors,R and ion channels,IC) homogenously expressed in PSD: high concentration, small space between PSD and SER enough to localize activity.

Lateral: mGLUR/PLC activation/IP3 pulses, AMPAR, Voltage-gated calcium channels
Central: mGLUR/PLC activation/IP3 pulses, AMPAR, Voltage-gated calcium channels

Reasoning 2. All ion channels at central PSD; signalling receptors at lateral PSD: immediate changes in electrophysiology that will take time to propagate to the soma. Immediate depolarization will then open VGCC allowing calcium to rush into the PSD compartment. This calcium diffuses to the lateral PSD, where it binds IP3R1, synergizing calcium release from the SER. BK channles in the central PSD can 'immediately' turn off the calcium influx. Having BK channels in the central PSD allows for immediate activation of BK by calcium, without depending on diffusion into the lateral PSD.

Lateral: mGLUR/PLC activation/IP3 pulses
Central: AMPAR, Voltage-gated ion channels

Reasoning 3. Signalling molecules at the lateral PSD, AMPAR and VGCCs at the central PSD, BK at the lateral PSD: ...calcium can diffuse from the central PSD into the lateral PSD to facilitiate activation of BK by IP3R1-mediated calcium as well (or calcium flux from the SER as well).

Lateral: mGLUR/PLC activation/IP3 pulses, BK channel
Central: AMPAR, Voltage-gated calcium channels

Reasoning 4. AMPAR at the central PSD, signalling molecules and all voltage-gated channels at the lateral PSD: Depolarization...spreads quickly to the lateral PSD, activates calcium in close proximity (perhaps physically tethered next to the BK channels).

Lateral: mGLUR/PLC activation/IP3 pulses, Voltage-gated ion channels
Central: AMPAR

Note that: 
a. if Homer 3 is enriched at the lateral PSD, then mGluR activaty and IP3R1 activity may be enriched at the lateral PSD.
b. calcium rushing in from outside the cell may give greater concentration than calcium released from the ER. So more calcium from outside can diffuse to lateral PSD to meet BK channels there.)
c. the calcium ATPase (drive pump) may localize in signaling complexes with mGluR and IP3R1!



CHANGE PIP2 BOUND AND SINK IN ALL MODELS WHERE I DO NOT RETAIN THE DEFAULT INITIAL VALUES.

Compartments: spine; NondistributedER; Extracellular; ER_spine; SM; ER_SM; NondistributedERM

Species
- hKD_SM [SM]: initial 0.0200892
- spinederriere [spine]: initial 1
- mKM_SM [SM]: initial 0.0365091
- hKA_SM [SM]: initial 0.743808
- ERDensity: symbol ERDensity_ER_SM; in ER_SM; initial 1
- PA_spine [spine]: initial 3.20298
- PABCa_spine [spine]: initial 16.3248
- Ca_NondistributedER [NondistributedER]: initial 400
- Ca_ER_spine [ER_spine]: initial 400
- Mg_spine [spine]: initial 590
- r_spine [spine]: initial 0.288
- CGB_spine [spine]: initial 0.982713
- CG_spine [spine]: initial 374.017
- h_NondistributedERM [NondistributedERM]: initial 0.8
- DistributedER [ER_SM]: initial 1
- mK23_SM [SM]: initial 0.386074
- mKhh_SM [SM]: initial 0.276799
- zKC3_SM [SM]: initial 0.0100936
- mCaE_SM [SM]: initial 0.0072359
- D28kB_spine [spine]: initial 4.16951
- hCaE_SM [SM]: initial 0.155054
- K_Extracellular [Extracellular]: initial 2500
- mKD_SM [SM]: initial 0.0382451
- mCaT_SM [SM]: initial 0.0402
- mCaP2_SM [SM]: initial 0.00143744
- D28k_spine [spine]: initial 75.8305
- K_spine [spine]: initial 54400
- hCaT_SM [SM]: initial 0.080794
- zK23_SM [SM]: initial 0.169387
- h_ER_SM [ER_SM]: initial 0.8
- PIP2Sink_SM [SM]: initial 2997
- D28k_high_spine [spine]: initial 73.011
- PABMg_spine [spine]: initial 60.4722
- D28kB_high_spine [spine]: initial 6.98896
- Edge [spine]: initial 0
- CentralPSD [SM]: initial 0
- LateralPSD [SM]: initial 0
- Phosphatidylinositolbisphosphate: symbol PIP2_SM; in SM; initial 4000
- Diacylglycerol: symbol DAG_SM; in SM; initial 2000
- 1-Phosphatidylinositol-4,5-bisphosphate phosphodiesterase: symbol PLC_act_SM; in SM; initial 0
- Phospholipase C: symbol PLC_SM; in SM; initial 100
- Edge_SM [SM]: initial 0
- Ca_Extracellular [Extracellular]: initial 1000
- Na_Extracellular [Extracellular]: initial 0
- Na_spine [spine]: initial 0
- mKC3_SM [SM]: initial 0.0646191
- Ca_spine [spine]: initial 0.0459
- ion_spine [spine]: initial 100
- ion_Extracellular [Extracellular]: initial 100
- PIP2_bound_SM [SM]: initial 36003
- IP3_spine [spine]: initial 0.16
- mKA_SM [SM]: initial 0.0849222
- r_neck [spine]: initial 0.1
- l_neck [spine]: initial 0.66

Reactions
1. PLCact: Phospholipase C <=> 1-Phosphatidylinositol-4,5-bisphosphate phosphodiesterase
   modifiers: CentralPSD [SM], LateralPSD [SM], Edge_SM [SM]
   rate = (PIP2hydon * ((CentralPSD * CentralOnmGluRIP3production1 * CentralIP3productionSize) + (LateralPSD * LateralOnmGluRIP3production1 * LateralIP3productionSize) + (Edge_SM * EdgeOnmGluRIP3production1 * EdgeIP3productionSize) + compartmentalon) * ((KfPLCact * PLC_SM * signal) - (krPLCact * PLC_act_SM)))
   with KfPLCact = 1000 um2.molecules-1.s-1, krPLCact = 10 s-1, signal = ((t > tau0) * exp( - (abs((t - tau0)) / stimdecay))) 1, stimdecay = 6 s, tau0 = 0.05 s
   in SM
2. reaction0: h_ER_SM [ER_SM] => (nothing)
   modifiers: Ca_spine [spine], DistributedER [ER_SM]
   rate = - (spineBiochemon * (Kinh - ((Ca_spine + Kinh) * h_ER_SM)) * Kon * DistributedER)
   in ER_SM
3. CaEGate_m_spine: (nothing) => mCaE_SM [SM]
   modifiers: CentralPSD [SM], LateralPSD [SM], Edge [spine]
   rate = ((1000.0 * CentralPSD * CentralOnCachannels * CentralCachannelsSize * spineElectrophysiolon * stim * (mCaE_infin - mCaE_SM) / tau_mCaE) + (1000.0 * (compartmentalon + (LateralPSD * LateralOnCachannels * LateralCachannelsSize) + (Edge * EdgeIP3productionSize * EdgeOnmGluRIP3production)) * spineElectrophysiolon * stim * (mCaE_infin - mCaE_SM) / tau_mCaE))
   with mCaE_infin = (alpha_mCaE / (alpha_mCaE + beta_mCaE)) molecules.um-2, tau_mCaE = (4.0 / (q10 * (alpha_mCaE + beta_mCaE))) molecules.um-2.s-1, beta_mCaE = (E / (F + exp(((G + Voltage_SM) / H)))), alpha_mCaE = (A / (B + exp(((C + Voltage_SM) / D)))), A = 2.6, B = 1 1, C = 7 1, D = -8 1, F = 1 1, G = 26 1, H = 4 1, E = 0.18
   in SM
4. PABMg_diffusionThroughSpineNeck: PABMg_spine [spine] => (nothing)
   modifier: spinederriere [spine] (raises the rate)
   rate = (spinederriere * ((0.75 * spineBiochemon * D * (PABMg_spine - PABMg_dendrite) * (rneck ^ 2.0) / lneck / (rspine ^ 3.0)) - (spineBiochemon * D * (rneck ^ 2.0) * (PABMg_dendrite - PABMg_spine) / lneck / (r_dendrite ^ 2.0) / l_dendrite)))
   with PABMg_dendrite = 0, D = 43 um2.s-1
   in spine
5. D28k_high_diffusionThroughSpineNeck: D28k_high_spine [spine] => (nothing)
   modifier: spinederriere [spine] (raises the rate)
   rate = (spinederriere * ((0.75 * spineBiochemon * D * (D28k_high_spine - D28k_high_dendrite) * (rneck ^ 2.0) / lneck / (rspine ^ 3.0)) - (spineBiochemon * D * (rneck ^ 2.0) * (D28k_high_dendrite - D28k_high_spine) / lneck / (r_dendrite ^ 2.0) / l_dendrite)))
   with D = 28 um2.s-1, D28k_high_dendrite = 1
   in spine
6. KDGate_m_spine: (nothing) => mKD_SM [SM]
   modifiers: CentralPSD [SM], LateralPSD [SM]
   rate = ((1000.0 * CentralPSD * CentralOnKchannels * CentralKchannelsSize * spineElectrophysiolon * (mKD_infin - mKD_SM) / tau_mKD) + (1000.0 * (compartmentalon + (LateralPSD * LateralOnKchannels * LateralKchannelsSize)) * spineElectrophysiolon * (mKD_infin - mKD_SM) / tau_mKD))
   with mKD_infin = (alpha_mKD / (alpha_mKD + beta_mKD)) molecules.um-2, tau_mKD = (10.0 / (q10 * (alpha_mKD + beta_mKD))) molecules.um-2.s-1, alpha_mKD = (A / (B + exp(((C + Voltage_SM) / D)))), beta_mKD = (E / (F + exp(((G + Voltage_SM) / H)))), F = 1 1, G = 99 1, H = 14.5 1, E = 35, A = 8.5, B = 1 1, C = 17 1, D = -12.5 1
   in SM
7. CaTGate_h_spine: (nothing) => hCaT_SM [SM]
   modifiers: CentralPSD [SM], LateralPSD [SM], Edge [spine]
   rate = ((1000.0 * CentralPSD * CentralOnCachannels * CentralCachannelsSize * spineElectrophysiolon * stim * (hCaT_infin - hCaT_SM) / tau_hCaT) + (1000.0 * (compartmentalon + (LateralPSD * LateralOnCachannels * LateralCachannelsSize) + (Edge * EdgeIP3productionSize * EdgeOnmGluRIP3production)) * spineElectrophysiolon * stim * (hCaT_infin - hCaT_SM) / tau_hCaT))
   with hCaT_infin = (alpha_hCaT / (alpha_hCaT + beta_hCaT)) molecules.um-2, tau_hCaT = (1.0 / (q10 * (alpha_hCaT + beta_hCaT))) molecules.um-2.s-1, alpha_hCaT = (A / (B + exp(((C + Voltage_SM) / D)))), beta_hCaT = (E / (F + exp(((G + Voltage_SM) / H)))), F = 1 1, G = 50 1, H = -10 1, E = 0.19, A = 0.0025, B = 1 1, C = 40 1, D = 8 1
   in SM
8. KMGate_m_spine: (nothing) => mKM_SM [SM]
   modifiers: CentralPSD [SM], LateralPSD [SM]
   rate = ((1000.0 * CentralPSD * CentralOnKchannels * CentralKchannelsSize * spineElectrophysiolon * (mKM_infin - mKM_SM) / tau_mKM) + (1000.0 * (compartmentalon + (LateralPSD * LateralOnKchannels * LateralKchannelsSize)) * spineElectrophysiolon * (mKM_infin - mKM_SM) / tau_mKM))
   with mKM_infin = (1.0 / (1.0 + exp( - (0.1 * (35.0 + Voltage_SM))))) molecules.um-2, tau_mKM = (200.0 / (3.3 * q10 * (exp((0.025 * (35.0 + Voltage_SM))) + exp( - (0.05 * (35.0 + Voltage_SM)))))) molecules.um-2.s-1
   in SM
9. PA_Ca: Ca_spine [spine] + PA_spine [spine] <=> PABCa_spine [spine]
   rate = (((Kf * Ca_spine) * PA_spine) - (Kr * PABCa_spine))
   with Kf = (107.0 * spineBiochemon) s-1.uM-1, Kr = (0.95 * spineBiochemon) s-1
   in spine
10. K23Gate_m_spine: (nothing) => mK23_SM [SM]
   modifiers: CentralPSD [SM], LateralPSD [SM], Edge [spine]
   rate = ((1000.0 * CentralPSD * CentralOnKchannels * CentralKchannelsSize * spineElectrophysiolon * (mK23_infin - mK23_SM) / tau_mK23) + (1000.0 * (compartmentalon + (LateralPSD * LateralOnKchannels * LateralKchannelsSize) + (Edge * EdgeIP3productionSize * EdgeOnmGluRIP3production)) * spineElectrophysiolon * (mK23_infin - mK23_SM) / tau_mK23))
   with mK23_infin = (25.0 / (25.0 + beta_mK23)), tau_mK23 = (1.0 / (25.0 + beta_mK23)), beta_mK23 = (E / (F + exp(((G + Voltage_SM) / H)))), F = 0 1, G = 5 1, H = 10 1, E = 0.075 1.0E-12 m2.s.item-1
   in SM
11. PIP2_diffusionthroughspineneck: Phosphatidylinositolbisphosphate => (nothing)
   modifier: spinederriere [spine] (raises the rate)
   rate = (PIP2hydon * spinederriere * PIP2diffusionthroughspineneckON * ((2.0 * D * (PIP2_SM - PIP2_dendrite) * rneck / lneck / (4.0 * (rspine ^ 2.0))) - (2.0 * D * (PIP2_dendrite - PIP2_SM) * rneck / lneck / (2.0 * r_dendrite * l_dendrite))))
   with D = 10, PIP2_dendrite = 1, PIP2diffusionthroughspineneckON = 1
   in SM
12. PABCa_diffusionThroughSpineNeck: PABCa_spine [spine] => (nothing)
   modifier: spinederriere [spine] (raises the rate)
   rate = (spinederriere * ((0.75 * spineBiochemon * D * (PABCa_spine - PABCa_dendrite) * (rneck ^ 2.0) / lneck / (rspine ^ 3.0)) - (spineBiochemon * D * (rneck ^ 2.0) * (PABCa_dendrite - PABCa_spine) / lneck / (r_dendrite ^ 2.0) / l_dendrite)))
   with D = 43 um2.s-1, PABCa_dendrite = 0
   in spine
13. DAG_diffusionthroughspineneck: Diacylglycerol => (nothing)
   modifier: spinederriere [spine] (raises the rate)
   rate = (PIP2hydon * spinederriere * ((2.0 * D * (DAG_SM - DAG_dendrite) * rneck / lneck / (4.0 * (rspine ^ 2.0))) - (2.0 * D * (DAG_dendrite - DAG_SM) * rneck / lneck / (2.0 * r_dendrite * l_dendrite))))
   with D = 10, DAG_dendrite = 1
   in SM
14. CaP2Gate_m_spine: (nothing) => mCaP2_SM [SM]
   modifiers: CentralPSD [SM], LateralPSD [SM], Edge [spine]
   rate = ((1000.0 * CentralPSD * CentralOnCachannels * CentralCachannelsSize * spineElectrophysiolon * (mCaP2_infin - mCaP2_SM) / tau_mCaP2) + (((1000.0 * compartmentalon) + (LateralPSD * LateralOnCachannels * LateralCachannelsSize) + (Edge * EdgeIP3productionSize * EdgeOnmGluRIP3production)) * spineElectrophysiolon * (mCaP2_infin - mCaP2_SM) / tau_mCaP2))
   with mCaP2_infin = (alpha_mCaP2 / (alpha_mCaP2 + beta_mCaP2)) molecules.um-2, tau_mCaP2 = (1.0 / (q10 * (alpha_mCaP2 + beta_mCaP2))), beta_mCaP2 = (E / (F + exp(((G + Voltage_SM) / H)))), alpha_mCaP2 = (A / (B + exp(((C + Voltage_SM) / D)))), A = 8.5, B = 1 1, C = -8 1, D = -12.5 1, F = 1 1, G = 74 1, H = 14.5 1, E = 35
   in SM
15. D28k_diffusionThroughSpineNeck: D28k_spine [spine] => (nothing)
   modifier: spinederriere [spine] (raises the rate)
   rate = (spinederriere * ((0.75 * spineBiochemon * D * (D28k_spine - D28k_dendrite) * (rneck ^ 2.0) / lneck / (rspine ^ 3.0)) - (spineBiochemon * D * (rneck ^ 2.0) * (D28k_dendrite - D28k_spine) / lneck / (r_dendrite ^ 2.0) / l_dendrite)))
   with D = 28 um2.s-1, D28k_dendrite = 0
   in spine
16. CGB_diffusionThroughSpineNeck: CGB_spine [spine] => (nothing)
   modifier: spinederriere [spine] (raises the rate)
   rate = (spinederriere * ((0.75 * spineBiochemon * D * (CGB_spine - CGB_dendrite) * (rneck ^ 2.0) / lneck / (rspine ^ 3.0)) - (spineBiochemon * D * (rneck ^ 2.0) * (CGB_dendrite - CGB_spine) / lneck / (r_dendrite ^ 2.0) / l_dendrite)))
   with D = 15 um2.s-1, CGB_dendrite = 0
   in spine
17. PA_diffusionThroughSpineNeck: PA_spine [spine] => (nothing)
   modifiers: spinederriere [spine] (raises the rate), r_neck [spine] (raises the rate)
   rate = (spinederriere * ((0.75 * spineBiochemon * D * (PA_spine - PA_dendrite) * (r_neck ^ 2.0) / lneck / (rspine ^ 3.0)) - (spineBiochemon * D * (rneck ^ 2.0) * (PA_dendrite - PA_spine) / lneck / (r_dendrite ^ 2.0) / l_dendrite)))
   with D = 43 um2.s-1, PA_dendrite = 0
   in spine
18. Ca_diffusionThroughSpineNeck: Ca_spine [spine] => (nothing)
   modifier: spinederriere [spine]
   rate = (spinederriere * ((0.75 * spineBiochemon * D * (Ca_spine - Ca_dendrite) * (rneck ^ 2.0) / lneck / (rspine ^ 3.0)) - (spineBiochemon * D * (rneck ^ 2.0) * (Ca_dendrite - Ca_spine) / lneck / (r_dendrite ^ 2.0) / l_dendrite)))
   with D = 223 um2.s-1
   in spine
19. PA_Mg: Mg_spine [spine] + PA_spine [spine] <=> PABMg_spine [spine]
   rate = (((Kf * Mg_spine) * PA_spine) - (Kr * PABMg_spine))
   with Kf = (0.8 * spineBiochemon) s-1.uM-1, Kr = (25.0 * spineBiochemon) s-1
   in spine
20. KAGate_m_spine: (nothing) => mKA_SM [SM]
   modifiers: CentralPSD [SM], LateralPSD [SM]
   rate = ((1000.0 * CentralPSD * CentralOnKchannels * CentralKchannelsSize * spineElectrophysiolon * (mKA_infin - mKA_SM) / tau_mKA) + (1000.0 * (compartmentalon + (LateralPSD * LateralOnKchannels * LateralKchannelsSize)) * spineElectrophysiolon * (mKA_infin - mKA_SM) / tau_mKA))
   with mKA_infin = (alpha_mKA / (alpha_mKA + beta_mKA)) molecules.um-2, tau_mKA = (1.0 / (q10 * (alpha_mKA + beta_mKA))), alpha_mKA = (A / (B + exp(((C + Voltage_SM) / D)))), beta_mKA = (E / (F + exp(((G + Voltage_SM) / H)))), F = 1 1, G = 30 1, H = 4 1, E = 0.49, A = 1.4, B = 1 1, C = 27 1, D = -12 1
   in SM
21. IP3_degradation: IP3_spine [spine] => (nothing)
   rate = (Kdegr * (IP3_spine - IP3_basal))
   with Kdegr = 0.14 s-1
   in spine
22. PIP2Binding: Phosphatidylinositolbisphosphate + PIP2Sink_SM [SM] <=> PIP2_bound_SM [SM]
   rate = (((Kf * PIP2_SM) * PIP2Sink_SM) - (Kr * PIP2_bound_SM))
   with Kf = (PIP2hydon * Kfsinkbindsize * sinkon) um2.s-1.molecules-1, Kr = (PIP2hydon * Krsinkbindsize * sinkon) s-1
   in SM
23. PIP2_hyd1: PIP2_bound_SM [SM] <=> Diacylglycerol + IP3_spine [spine] + PIP2Sink_SM [SM]
   modifier: 1-Phosphatidylinositol-4,5-bisphosphate phosphodiesterase
   rate = (PIP2hydon * sinkon * k_PIP2hyd * PIP2_bound_SM * PLC_act_SM)
   with k_PIP2hyd = 1.188 um2.molecules-1.s-1
   in SM
24. KAGate_h_spine: (nothing) => hKA_SM [SM]
   modifiers: CentralPSD [SM], LateralPSD [SM]
   rate = ((1000.0 * CentralPSD * CentralOnKchannels * CentralKchannelsSize * spineElectrophysiolon * (hKA_infin - hKA_SM) / tau_hKA) + (1000.0 * (compartmentalon + (LateralPSD * LateralOnKchannels * LateralKchannelsSize)) * spineElectrophysiolon * (hKA_infin - hKA_SM) / tau_hKA))
   with tau_hKA = (1.0 / (q10 * (alpha_hKA + beta_hKA))), hKA_infin = (alpha_hKA / (alpha_hKA + beta_hKA)) molecules.um-2, beta_hKA = (E / (F + exp(((G + Voltage_SM) / H)))), alpha_hKA = (A / (B + exp(((C + Voltage_SM) / D)))), F = 1 1, G = 13 1, H = -10 1, E = 1.3, A = 0.0175, B = 1 1, C = 50 1, D = 8 1
   in SM
25. KDGate_h_spine: (nothing) => hKD_SM [SM]
   modifiers: CentralPSD [SM], LateralPSD [SM]
   rate = ((1000.0 * CentralPSD * CentralOnKchannels * CentralKchannelsSize * spineElectrophysiolon * (hKD_infin - hKD_SM) / tau_hKD) + (1000.0 * (compartmentalon + (LateralPSD * LateralOnKchannels * LateralKchannelsSize)) * spineElectrophysiolon * (hKD_infin - hKD_SM) / tau_hKD))
   with hKD_infin = (alpha_hKD / (alpha_hKD + beta_hKD)) molecules.um-2, tau_hKD = (1.0 / (1.6 * q10 * (alpha_hKD + beta_hKD))) molecules.um-2.s-1, alpha_hKD = (A / (B + exp(((C + Voltage_SM) / D)))), beta_hKD = (E / (F + exp(((G + Voltage_SM) / H)))), F = 1 1, G = 83 1, H = -8 1, E = 0.0055, A = 0.0015, B = 1 1, C = 89 1, D = 8 1
   in SM
26. D28kB_high_diffusionThroughSpineNeck: D28kB_high_spine [spine] => (nothing)
   modifier: spinederriere [spine] (raises the rate)
   rate = (spinederriere * ((0.75 * spineBiochemon * D * (D28kB_high_spine - D28kB_high_dendrite) * (rneck ^ 2.0) / lneck / (rspine ^ 3.0)) - (spineBiochemon * D * (rneck ^ 2.0) * (D28kB_high_dendrite - D28kB_high_spine) / lneck / (r_dendrite ^ 2.0) / l_dendrite)))
   with D28kB_high_dendrite = 0, D = 28 um2.s-1
   in spine
27. reaction1: h_NondistributedERM [NondistributedERM] => (nothing)
   modifier: Ca_spine [spine]
   rate = - (spineBiochemon * (Kinh - ((Ca_spine + Kinh) * h_NondistributedERM)) * Kon)
   in NondistributedERM
28. CaD28k_med: D28k_spine [spine] + Ca_spine [spine] <=> D28kB_spine [spine]
   rate = (((Kf * D28k_spine) * Ca_spine) - (Kr * D28kB_spine))
   with Kf = (43.5 * spineBiochemon) s-1.uM-1, Kr = (35.8 * spineBiochemon) s-1
   in spine
29. K23Gate_z_spine: (nothing) => zK23_SM [SM]
   modifiers: CentralPSD [SM], LateralPSD [SM], Edge [spine], Ca_spine [spine]
   rate = ((1000.0 * CentralPSD * CentralOnKchannels * CentralKchannelsSize * spineElectrophysiolon * (zK23_infin - zK23_SM) / tau_zK23) + (1000.0 * (compartmentalon + (LateralPSD * LateralOnKchannels * LateralKchannelsSize) + (Edge * EdgeIP3productionSize * EdgeOnmGluRIP3production)) * spineElectrophysiolon * (zK23_infin - zK23_SM) / tau_zK23))
   with zK23_infin = (1.0 / (1.0 + alpha_zK23)) molecules.um-2, alpha_zK23 = (alphanum2 / Ca_spine) 1.0E-12 m2.item-1
   in SM
30. CD28k_high: D28k_high_spine [spine] + Ca_spine [spine] <=> D28kB_high_spine [spine]
   rate = (((Kf * D28k_high_spine) * Ca_spine) - (Kr * D28kB_high_spine))
   with Kf = (5.5 * spineBiochemon) s-1.uM-1, Kr = (2.6 * spineBiochemon) s-1
   in spine
31. pulses for IP3 production: (nothing) => IP3_spine [spine]
   modifiers: CentralPSD [SM], LateralPSD [SM]
   rate = (pulseprodon * ((CentralPSD * CentralOnCachannels * CentralCachannelsSize) + (LateralPSD * LateralOnCachannels * LateralCachannelsSize) + compartmentalon) * SVR * Js * ((p0 * (t > delta) * exp( - ((t - delta) * Ks))) + (p1 * (t > (tau + delta)) * exp( - ((t - (tau + delta)) * Ks))) + (p2 * (t > ((2.0 * tau) + delta)) * exp( - (Ks * (t - ((2.0 * tau) + delta))))) + (p3 * (t > ((3.0 * tau) + delta)) * exp( - (Ks * (t - ((3.0 * tau) + delta))))) + (p4 * (t > ((4.0 * tau) + delta)) * exp( - (Ks * (t - ((4.0 * tau) + delta))))) + (p5 * (t > ((5.0 * tau) + delta)) * exp( - (Ks * (t - ((5.0 * tau) + delta))))) + (p6 * (t > ((6.0 * tau) + delta)) * exp( - (Ks * (t - ((6.0 * tau) + delta))))) + (p7 * (t > ((7.0 * tau) + delta)) * exp( - (Ks * (t - ((7.0 * tau) + delta))))) + (p8 * (t > ((8.0 * tau) + delta)) * exp( - (Ks * (t - ((8.0 * tau) + delta))))) + (p9 * (t > ((9.0 * tau) + delta)) * exp( - (Ks * (t - ((9.0 * tau) + delta))))) + (p10 * (t > ((10.0 * tau) + delta)) * exp( - (Ks * (t - ((10.0 * tau) + delta))))) + (p11 * (t > ((11.0 * tau) + delta)) * exp( - (Ks * (t - ((11.0 * tau) + delta)))))) / Rs)
   with p0 = 1 1, p1 = 1 1, p2 = 1 1, p3 = 1 1, p4 = 1 1, p5 = 1 1, p6 = 1 1, p7 = 1 1, delta = 0 s, Ks = 1.188 s-1, p8 = 1 1, p9 = 1 1, SVR = 3 um-1, p10 = 1 1, p11 = 1 1, Rs = 0.288 1, Js = 80 uM.um.s-1, tau = 0.012 s
   in spine